Curated chemical-gene interactions, Comparative Toxicogenomics Database
Organism: Oryctolagus cuniculus

Interactions in context:
- CYP2B4 protein results in increased oxidation of the compound (PMID 7515681)
- CYP2E1 protein results in increased oxidation of the compound (PMID 7515681)

Compound: Phenylethyl Alcohol (MeSH D010626)
